NOTCH1 Sinaling In The Ear
Signalling map from SPIKE. Organism: Homo sapiens.
During the development of the inner ear, the Notch cell signaling pathway has an inductive function in defining the pro-sensory patches from which the differentiated cells arise and influence cell fate decisions. In addition, Notch signaling has a key role in controlling the pattern of sensory hair cells and supporting cells in the ear through lateral inhibition. Several Notch ligands are expressed in the ear, but their individual roles in relation to the two functions of Notch signaling are unclear. Combining and presenting all the Notch partners in a map may lead to new directions of research.

AP-1 JUN:FOS activates (+) NOS2 by transcription regulation [PMID 9712833]
AP-1 JUN:FOS activates (+) ICAM1 by transcription regulation [PMID 11786300, 12506144]
AP-1 JUN:FOS activates (+) CCL2 by transcription regulation [PMID 14978197, 15022320]
AP-1 JUN:FOS activates (+) PTGS2 by transcription regulation [PMID 11292836, 12068008]
AP-1 JUN:FOS activates (+) MIR21 by transcription regulation [PMID 18384814]
AP-1 JUN:FOS activates (+) IL10 by transcription regulation [PMID 12649301]
AP-1 JUN:FOS inhibits (-) CDKN1A by transcription regulation [PMID 11136975]
AP-1 JUN:FOS activates (+) IL6 by transcription regulation [PMID 10405202, 11028561, 12626566, 12727841, 19251936]
AP-1 JUN:FOS inhibits (-) SPARC by transcription regulation [PMID 10777211, 11042689]
AP-1 JUN:FOS activates (+) TNF by transcription regulation [PMID 10954918, 11991968]
AP-1 JUN:FOS activates (+) CXCL2 by transcription regulation [PMID 14597166]
AP-1 JUN:FOS activates (+) CD44 by transcription regulation [PMID 9001250]
AP-1 JUN:FOS activates (+) HBEGF by transcription regulation [PMID 10444406]
AP-1 JUN:FOS activates (+) BDNF by transcription regulation [PMID 11925568]
MIR21 inhibits (-) SPRY1 [PMID 19043405]
MIR21 inhibits (-) SPRY2 [PMID 18508928]
MIR1-1 inhibits (-) XPO6 [PMID 18676839]
MIR1-1 inhibits (-) G6PD [PMID 14697198]
MIR1-1 inhibits (-) HCN2 [PMID 18458081]
MIR1-1 inhibits (-) HCN4 [PMID 18458081]
MIR1-1 inhibits (-) BDNF [PMID 14697198]
MIR1-2 inhibits (-) XPO6 [PMID 18676839]
MIR1-2 inhibits (-) G6PD [PMID 14697198]
MIR1-2 inhibits (-) HCN2 [PMID 18458081]
MIR1-2 inhibits (-) HCN4 [PMID 18458081]
MIR1-2 inhibits (-) BDNF [PMID 14697198]
Caseine Kinase 2 inhibits (-) SIX1 by phosphorylation [PMID 10801845]
EGR1 activates (+) ID3 by transcription regulation [PMID 12165491]
ID3 inhibits (-) TCF3 by physical interaction [PMID 11175815, 12614353, 15016815]
ID3 inhibits (-) ATOH1 by transcription regulation [PMID 16407553]
FOXI1 activates (+) SIX1 by transcription regulation [PMID 17035528]
SIX1 inhibits (-) EYA1 by transcription regulation [PMID 17035528]
SIX1 inhibits (-) DACH2 by transcription regulation [PMID 14695375]
SIX1 inhibits (-) DACH1 by transcription regulation [PMID 14695375]
SIX1 activates (+) OTX1 by transcription regulation [PMID 14695375]
SIX1 activates (+) OTX2 by transcription regulation [PMID 14695375]
SIX1 activates (+) LFNG by translational regulation [PMID 14695375]
SIX1 activates (+) GATA3 by dephosphorylation [PMID 12874121]
SIX1 activates (+) HMX3 by dephosphorylation [PMID 12874121]
SIX1 inhibits (-) HMX3 by translational regulation [PMID 14695375]
SIX1 activates (+) FGF3 [PMID 12874121]
SIX1 activates (+) FGF10 by dephosphorylation [PMID 12874121]
SIX1 activates (+) PAX2 by transcription regulation [PMID 17035528]
SIX1 inhibits (-) DLX5 by transcription regulation [PMID 14695375]
SIX1 activates (+) BMP4 [PMID 12874121]
ID1 inhibits (-) ATOH1 by transcription regulation [PMID 16407553]
ID2 inhibits (-) ATOH1 by transcription regulation [PMID 16407553]
MIR221 inhibits (-) CDKN1B [PMID 18413744, 18521080]
MIR222 inhibits (-) CDKN1B. activity assay [PMID 18413744, 18521080]
NOTCH1-RBPJ (RBPSUH) activates (+) HES5 by transcription regulation [PMID 10637481, 20972443]
NUMB inhibits (-) NOTCH1 [PMID 15358736]
SCF-FBXW7 inhibits (-) CDKN1B by ubiquitination [PMID 15199159]
STAT1 activates (+) CDKN1B by transcription regulation [PMID 17992189]
ZIC1 inhibits (-) ATOH1 by physical interaction [PMID 12642498]
WNT1 activates (+) SOX9 [PMID 18495817]
WNT1 activates (+) PAX2 [PMID 18495817]
WNT1 activates (+) GBX2 [PMID 18495817]
WNT1 activates (+) DLX5 [PMID 18495817]
WNT1 activates (+) NOTCH1 [PMID 18495817]
WNT1 activates (+) JAG1 [PMID 18495817]
WNT1 activates (+) HES1 [PMID 18495817]
WNT1 inhibits (-) FOXI2 [PMID 18495817]
WNT1 activates (+) PAX8 [PMID 18495817]
NOTCH1 activates (+) WNT1 [PMID 18495817]
NOTCH1 activates (+) NOTCH1 [PMID 18495817]
NOTCH1 activates (+) JAG1 by transcription regulation [PMID 18495817]
NOTCH1 activates (+) BMP4 by transcription regulation [PMID 17537801]
NOTCH1 activates (+) SOX2 by transcription regulation [PMID 17537801]
NOTCH1 inhibits (-) DLL1 by physical interaction [PMID 15358736]
NOTCH1 activates (+) HES1 [PMID 18495817]
NOTCH1 inhibits (-) JAG2 by physical interaction [PMID 15358736]
NOTCH1 inhibits (-) FOXI2 [PMID 18495817]
NOTCH1 activates (+) PAX8 [PMID 18495817]
NOTCH1 inhibits (-) ATOH1 by transcription regulation [PMID 16283144]
NOTCH1 activates (+) HES5 by transcription regulation [PMID 16283144, 17537801]
JAG1 activates (+) NOTCH1 by transcription regulation [PMID 18495817]
JAG1 activates (+) CDKN1B [PMID 16495313]
SOX2 activates (+) ATOH1 by transcription regulation [PMID 15846349]
POU4F3 activates (+) LHX3 by transcription regulation [PMID 17331196]
POU4F3 activates (+) NTF3 by transcription regulation [PMID 15465029]
POU4F3 activates (+) GFI1 by transcription regulation [PMID 15254021]
POU4F3 activates (+) BDNF by transcription regulation [PMID 15465029]
ATOH1 activates (+) POU4F3 by transcription regulation [PMID 15254021]
ATOH1 activates (+) BARHL1 by transcription regulation [PMID 18212062]
ATOH1 activates (+) HES5 by physical interaction [PMID 15358736]
HES5 inhibits (-) ATOH1 by physical interaction [PMID 15358736]
SCF-FBXW7 consists of SKP1, RBX1
NOTCH1-RBPJ (RBPSUH) consists of NOTCH1, RBPJ
Regulation of RBPJ on HES5 using Transcription Regulation [PMID 9712833, 10637481, 11292836, 11786300, 11925568, 12068008, 12165491, 12506144, 14978197, 15022320, 15465029, 16283144, 17331196, 17537801, 17992189, 18384814, 18495817, 20972443]

Genes (72): ATOH1, BARHL1, BDNF, BMP4, CCL2, CD44, CDKN1A, CDKN1B, CXCL2, DACH1, DACH2, DLL1, DLX5, EGR1, EYA1, FBXO2, FGF10, FGF3, FOXI1, FOXI2, G6PD, GATA3, GBX2, GFI1, HBEGF, HCN2, HCN4, HES1, HES5, HMX3, ICAM1, ID1, ID2, ID3, IL10, IL6, JAG1, JAG2, LFNG, LHX3, MAPK8, MIR1-1, MIR1-2, MIR21, MIR221, MIR222, NOS2, NOTCH1, NTF3, NUMB, OTX1, OTX2, PAX2, PAX8, POU4F3, PTGS2, RBPJ, RBX1, SIX1, SKP1, SKP2, SOX2, SOX9, SPARC, SPRY1, SPRY2, STAT1, TCF3, TNF, WNT1, XPO6, ZIC1